Permethrin
Xenopus laevis, Comparative Toxicogenomics Database, MeSH D026023

Interactions in context:
- Permethrin inhibits the reaction [[6-fluorotestosterone co-treated with Norgestrel] binds to and results in increased activity of AR.L protein] (PMID 33049310)
- Permethrin binds to and results in increased activity of ESR1.L protein (PMID 33049310)
- Permethrin binds to and results in increased activity of ESR2.L protein (PMID 33049310)
